# Homogentisate 1,2-dioxygenase (Hgd protein, hgd, UniProt Q6P2V4)

Organism: not recorded

## Reactions catalysed
Homogentisic acid + Oxygen => Maleylacetoacetic acid